TRIP-Br1 oncoprotein inhibits autophagy, apoptosis, and necroptosis under nutrient/serum-deprived condition
TRIP-Br1 oncoprotein inhibits autophagy, apoptosis, and necroptosis under nutrient/serum-deprived condition. Samil Jung, et al. Oncotarget. 2015 Oct 6;6(30):29060-29075. PMC4745711, F8

Overcrowding, hypoxia, and nutrient/serum-starved conditions caused the up-regulation of TRIP-Br1 in the cancer cells but not in the normal cells. Nutrient/serum starvation induces autophagy, apoptosis, and necroptosis to which increased TRIP-Br1 oncoprotein confers resistance in cancer cells. Increased TRIP-Br1 inhibits autophagy, apoptosis, and necroptosis in cancer cells in part by stabilizing XIAP and/or by inhibiting ROS production. Serum starvation causes the increase of TRIP-Br1 expression partly through the blockage of the PI3K/AKT signaling pathway.

Text mining of the figure suggests these Homo sapiens genes: PIK3R6, AKT1, PIK3CB, PIK3CA, PIK3R5, SERTAD1, XIAP, PIK3CD, AKT2, AKT3, PIK3R4, PIK3CG, PIK3R3
